Potential regulatory mechanism of the identified gene switches for breast cancer
Identification of novel targets for breast cancer by exploring gene switches on a genome scale. Ming Wu, et al. BMC Genomics. 2011;12:547-547. PMC3269833, Figure 6

The potential regulatory mechanism of the identified gene switches for breast cancer. A) ESR1 activates the transcription of a microRNA, miR-375, probably by binding to the putative promoter of the microRNA. miR-375 targets and inhibits the expression of RASD1 (ras dexamethasome-induced 1) gene, which is an inhibitor of the ESR1 gene expression. With this positive feedback, ESR1 can activate its own expression by reducing the inhibition of RASD1 through activation of miR-375. This model was suggested by []. B) ERBB2 activates the expression and phosphorylation of transcription factor c-Jun, which is able to bind to the promoter of ERBB2 to further induce ERBB2 transcription. This potential positive feedback is likely enhanced through c-Jun dependent activation of BEX2 (brain expressed X-linked 2) gene. This model was suggested by []. C) A hypothetical regulatory role of TACSTD2 in breast cancer cells. The activation of TACSTD2 increase the cytoplasmic calcium (Ca2+) level, which could in turn activate CREB and the MAPK/ERK pathway through calmodulin-dependent protein kinases (e.g. CaMKII). The activated MAPK pathway can increase the expression of cyclin D1 and cyclin E as well as reduce the level of CDK inhibitor, p27, to thereby promote cell proliferation. The activated CREB could bind to the promoter of TACSTD2, and form a positive feedback to promote and maintain the ON state of TACSTD2. Tamoxifen resistance is associated with the disregulation (high expression level) of c-Fos, AP-1 and pCREB activation [], which could possibly be mediated by a constitutive ON state of TACSTD2. Trastuzumab resistance is associated with the disregulation of p27 and cyclin D/E (constitutive activation of cyclin D/E and the reason is unclear) [], which could be modulated by activation of TACSTD2.

Possible Homo sapiens genes, matched automatically to the figure's text: TACSTD2, RASD1, ESR1, ERBB2, BEX2, CCND1
